EIF4G2 (eukaryotic translation initiation factor 4 gamma, 2)
Signalling relations curated in SPIKE. Organism: Homo sapiens.

- Upstream: CASP3 activates (+) EIF4G2 by proteolytic processing [Henis-Korenblit 2000, PMID 10611228]
- Upstream: EIF4G2 activates (+) EIF4G2 by translational regulation [Henis-Korenblit 2002, PMID 11943866] [Lewis 2008, PMID 18003655]
- Upstream: CASP3 inhibits (-) EIF4G2 by proteolytic processing [Bushell 2000, PMID 10672017] [Henis-Korenblit 2000, PMID 10611228]
- Downstream: EIF4G2 activates (+) cap-independent translation [Henis-Korenblit 2000, PMID 10611228]
- Downstream: EIF4G2 activates (+) EIF4G2 by translational regulation [Henis-Korenblit 2002, PMID 11943866] [Lewis 2008, PMID 18003655]
- Downstream: EIF4G2 activates (+) XIAP by translational regulation [Henis-Korenblit 2002, PMID 11943866]
- Downstream: EIF4G2 activates (+) BIRC2 by translational regulation [Warnakulasuriyarachchi 2004, PMID 14960583]
- Downstream: EIF4G2 activates (+) APAF1 by translational regulation [Henis-Korenblit 2002, PMID 11943866]
- Downstream: EIF4G2 activates (+) CDK1 by translational regulation [Marash 2008, PMID 18450493]
- Downstream: EIF4G2 activates (+) BCL2 by translational regulation [Marash 2008, PMID 18450493]
- Interacts with: EIF3J (IP) [PMID 16932749]; SKIL (Y2H) [PMID 15231748]; EXOC5 (IP) [PMID 16713569]; PTP4A3 (Y2H) [PMID 17145710, 17353931]; GSTK1 (Y2H) [PMID 17145710, 17353931]; MKNK1 [PMID 9878069]; EIF4A2 (Y2H) [PMID 11172724, 17145710, 17353931]; MAGEA6 (Y2H) [PMID 17145710, 17353931]; EIF2S1 [PMID 16932749]; EIF2S2 (IP) [PMID 16932749]; EIF4A1 (Y2H) [PMID 16932749, 17145710]; CIAO1 (Y2H) [PMID 17145710, 17353931]